Organism: Homo sapiens

Causal relations, from stimulus to outcome:
- COL6A6 (Collagen alpha-6(VI) chain) up-regulates ECM_synthesis (phenotype).
  Evidence (PMID 21949456; Homo sapiens): Muscle basement membrane consists primarily of a type IV collagen network, however types VI, XV, and XVIII are also present.
- COL1A1 (Collagen alpha-1(I) chain) up-regulates ECM_synthesis (phenotype) (indirect).
  Evidence (PMID 21949456; Homo sapiens): Collagen is the major structural protein in skeletal muscle ECM;...Several studies suggest that perimysial collagen is predominantly type I
- COL3A1 (Collagen alpha-1(III) chain) up-regulates ECM_synthesis (phenotype).
  Evidence (PMID 21949456; Homo sapiens): Collagen is the major structural protein in skeletal muscle ECM;... type III collagen appears to be more evenly distributed between endomysium and epimysium
- COL1A2 (Collagen alpha-2(I) chain) up-regulates ECM_synthesis (phenotype).
  Evidence (PMID 21949456; Homo sapiens): Collagen is the major structural protein in skeletal muscle ECM;...Several studies suggest that perimysial collagen is predominantly type I
  Evidence (PMID 11007770; Homo sapiens): The present study was designed to further characterize tgfbeta up-regulation of col1a2 and more generally, to increase our understanding of the tgfbeta signaling pathway that controls ecm accumulation.
- COL6A1 (Collagen alpha-1(VI) chain) up-regulates ECM_synthesis (phenotype).
  Evidence (PMID 21949456; Homo sapiens): Muscle basement membrane consists primarily of a type IV collagen network, however types VI, XV, and XVIII are also present.
- COL6A2 (Collagen alpha-2(VI) chain) up-regulates ECM_synthesis (phenotype).
  Evidence (PMID 21949456; Homo sapiens): Muscle basement membrane consists primarily of a type IV collagen network, however types VI, XV, and XVIII are also present.
- COL6A3 (Collagen alpha-3(VI) chain) up-regulates ECM_synthesis (phenotype).
  Evidence (PMID 21949456; Homo sapiens): Muscle basement membrane consists primarily of a type IV collagen network, however types VI, XV, and XVIII are also present.
- COL15A1 (Collagen alpha-1(XV) chain) up-regulates ECM_synthesis (phenotype).
  Evidence (PMID 21949456; Homo sapiens): Muscle basement membrane consists primarily of a type IV collagen network, however types VI, XV, and XVIII are also present. Types XV and XVIII collagen are classified as multiplexins, which are heparan sulfate proteoglycans (HSPGs). The multiplexins can bind growth factors and also aid in linking the basement membrane to other basement membrane glycoproteins and endomysium
- COL18A1 (Collagen alpha-1(XVIII) chain) up-regulates ECM_synthesis (phenotype).
  Evidence (PMID 21949456; Homo sapiens): Muscle basement membrane consists primarily of a type IV collagen network, however types VI, XV, and XVIII are also present. Types XV and XVIII collagen are classified as multiplexins, which are heparan sulfate proteoglycans (HSPGs). The multiplexins can bind growth factors and also aid in linking the basement membrane to other basement membrane glycoproteins and endomysium
- COL14A1 (Collagen alpha-1(XIV) chain) up-regulates ECM_synthesis (phenotype).
  Evidence (PMID 21949456; Homo sapiens): Types XII and XIV collagen are fibril-associated collagens with interrupted triple helices (FACITs) localized primarily to perimysium.23 While they appear to link fibrillar collagen to other ECM components, their precise function is not known
- COL12A1 (Collagen alpha-1(XII) chain) up-regulates ECM_synthesis (phenotype).
  Evidence (PMID 21949456; Homo sapiens): Types XII and XIV collagen are fibril-associated collagens with interrupted triple helices (FACITs) localized primarily to perimysium.23 While they appear to link fibrillar collagen to other ECM components, their precise function is not known
- SLRP (protein family: ECM2, DCN, OGN, BGN, LUM, OMD, ASPN, NYX) up-regulates ECM_synthesis (phenotype).
  Evidence (PMID 21949456; Homo sapiens): Proteoglycans are ubiquitous in connective tissue, and muscle ECM is no exception. A number of PGsare present in muscle ECM, and many belong to the family of small leucine-rich proteoglycans (SLRPs).

Genes: ASPN, BGN, COL12A1, COL14A1, COL15A1, COL18A1, COL1A1, COL1A2, COL3A1, COL6A1, COL6A2, COL6A3, COL6A6, DCN, ECM2, LUM, NYX, OGN, OMD

Pathway: ECM: ECM synthesis
SIGNOR pathway: SIGNOR-EcmSynthesis

The various layers of the extracellular matrix (ECM), which are divided in endomysium, perimysium and epimysium, define the hierarchical organization of skeletal muscle and allow muscle fiber force transmission to tendons and bones. Besides muscle fibers, the complex network of extracellular matrix components embed several structures such as motor neurons, blood vessels, interstitial cell populations and growth factors that are crucial for muscle function, maintenance and repair